EC 6.3.1.10: adenosylcobinamide-phosphate synthase

Reaction catalysed:
- (R)-1-aminopropan-2-yl phosphate + adenosylcob(III)yrate + ATP = adenosylcob(III)inamide phosphate + ADP + phosphate + H(+)
- (R)-1-aminopropan-2-ol + adenosylcob(III)yrate + ATP = adenosylcob(III)inamide + ADP + phosphate + H(+)
Comments:
- This enzyme forms part of the anaerobic cobalamin biosynthesis pathway.
- One of the substrates for this reaction, (R)-1-aminopropan-2-yl phosphate, is produced by CobD (EC 4.1.1.81).
Class: Ligases (EC 6.-.-.-) > Forming carbon-nitrogen bonds (EC 6.3.-.-) > Acid--ammonia (or amine) ligases (amide synthases) (EC 6.3.1.-)
Rhea reactions: (R)-1-aminopropan-2-ol + adenosylcob(III)yrate + ATP = adenosylcob(III)inamide + ADP + phosphate + H(+) (RHEA:12572); (R)-1-aminopropan-2-yl phosphate + adenosylcob(III)yrate + ATP = adenosylcob(III)inamide phosphate + ADP + phosphate + H(+) (RHEA:21896)
